beta-catenin activation leads to Epithelial Mesenchymal Transition
Key event relationship 3199, AOP-Wiki
Upstream event: beta-catenin activation
Downstream event: Epithelial Mesenchymal Transition

Taxa (evidence): Homo sapiens (high)
Life stages: All life stages (high)
Sex: Unspecific (high)

Part of:
- Increase in reactive oxygen species (ROS) leading to human treatment-resistant gastric cancer (AOP 298)

Description:
Beta-catenin activation, of which mechanism include the stabilization of the dephosphorylated beta-catenin and translocation of beta-catenin into the nucleus, induce the formation of beta-catenin-TCF complex and transcription of transcription factors such as Snail, Zeb and Twist (Clevers & Nusse, 2012) (Ahmad et al., 2012; Pearlman, Montes de Oca, Pal, & Afaq, 2017; Sohn et al., 2019; Yang et al., 2019).
EMT-related transcription factors including Snail, ZEB and Twist are up-regulated in cancer cells (Diaz, Vinas-Castells, & Garcia de Herreros, 2014). The transcription factors such as Snail, ZEB and Twist bind to E-cadherin (CDH1) promoter and inhibit the CDH1 transcription via the consensus E-boxes (5’-CACCTG-3’ or 5’-CAGGTG-3’), which leads to EMT (Diaz et al., 2014).

Biological plausibility:
The treatment of human gastric cancer cells with INC280, which inhibits c-MET overexpressed in diffuse-type gastric cancer with poor prognosis, shows downregulation in beta-catenin and Snail expression,(Sohn et al., 2019).
The treatment with garcinol, a polyisoprenylated benzophenone derivative that is obtained from Garcinia indica extract, induced ZEB1 and ZEB2 down-regulation, increase in phosphorylated beta-catenin, and decrease in nuclear beta-catenin in human breast cancer cells (Ahmad et al., 2012).
Sortilin, a member of the Vps10p sorting receptor family which is highly expressed in high-grade malignant glioma, positively regulates GSK-3beta/beta-catenin/Twist signaling pathway in glioblastoma (Yang et al., 2019).
TM4SF1 promotes EMT via Wnt/beta-catenin/SOX2 pathway in colorectal cancer (Yang et al., 2020).
The transcription factors such as Snail, Zeb, and Twist inhibit the CDH1 expression through their binding towards the promoter of CDH1, which leads to inhibition of cell adhesion and EMT (Diaz et al., 2014)

Empirical evidence:
[Dose concordance]
The inhibition of sortilin by AF38469 (a sortilin inhibitor) or small interference RNA (siRNA) results in a decrease in beta-catenin and Twist expression in human glioblastoma cells (Yang et al., 2019).
[Time concordance]
The complex of beta-catenin and TCF4 induces epithelial-mesenchymal transition (EMT)-activator ZEB (Sanchez-Tillo E et al., 2011).
[Incidence concordance]
The inhibition of c-MET, which is overexpressed in diffuse-type gastric cancer, induced an increase in phosphorylated beta-catenin, decrease in beta-catenin and Snail (Sohn et al., 2019).
The garcinol, which has an anti-cancer effect, increases phosphorylated beta-catenin, decreases beta-catenin and ZEB1/ZEB2, and inhibits EMT (Ahmad et al., 2012).
Histone deacetylase inhibitors affect EMT-related transcription factors including ZEB, Twist, and Snail (Wawruszak et al., 2019).
Snail and Zeb induces EMT and suppress E-cadherin (CDH1) (Batlle et al., 2000; Diaz et al., 2014; Peinado, Olmeda, & Cano, 2007).

Uncertainties and inconsistencies:
It is possible that the inhibition of ZEB1 and ZEB2 by garcinol treatment is caused by down-regulation of NFkappaB and Wnt/beta-catenin signaling (Ahmad et al., 2012).
The EMT is induced different transcription factors other than Zeb, Twist, and Snail, which includes E47 and KLF8 (Diaz et al., 2014).
Zeb, Twist, and Snail may activate or inactivate different genes or molecules to induce phenomena related to EMT and other phenomena other than EMT (Li & Balazsi, 2018).

Known modulating factors:
The proto-oncogene MET regulates beta-catenin and Snail expression (Sohn et al., 2019).
The inhibition of GSK3beta by SB216763 induced expression of beta-catenin and Twist, as well as mesenchymal markers such as N-cadherin, vimentin, and MMP9 (Yang et al., 2019).
The decrease in E-cadherin (CDH1), a cell adhesion molecule, is related to EMT (Diaz et al., 2014).
Methyltransferase-like 3 (METTL3) modulates methylation of Snail (SNAI1) mRNA and EMT (Lin et al., 2019).
The binding of beta-catenin to members of the TCF/LEF family transcription factors increase gene expression related to EMT such as Twist and decrease E-cadherin protein expression (Qualtrough, Rees, Speight, Williams, & Paraskeva, 2015).

Response-response relationship:
The treatment with AF38469, a sortilin inhibitor, in 0, 100, 200, 400, 800, and 1600 nM concentration inhibited beta-catenin and Twist (EMT regulator) expression dose-dependently in human glioblastoma cells (Yang et al., 2019).
Snail (SNAI1, a key transcription factor of EMT induced by beta-catenin) mRNA is methylated, and N6-methyladenosine (m6A) in its coding region (CDS) and 3’ untranslated region (3’UTR) are significantly enriched during EMT progression (Lin et al., 2019). The m6A enrichment fold of SNAI1 mRNA in EMT cells is about 2.3-fold greater than in control cells (Lin et al., 2019).

Time scale:
Nuclear accumulation of beta-catenin induces endogenous ZEB1 in 15 and 30 min (Sanchez-Tillo E et al., 2011).
The treatment with 25 uM of garcinol for 48 hours induced an increase in phosphorylated beta-catenin and decreased nuclear beta-catenin protein and ZEB1/ZEB2 mRNA in human breast cancer cells (Ahmad et al., 2012).
The treatment with AF38469, a sortilin inhibitor, for 0, 2, 4, 8, 16, or 24 hours shows that the expression of beta-catenin and Twist decrease in 8 hours followed by the subsequent decrease in 16 and 24 hours in human glioblastoma cells (Yang et al., 2019).
Snail (SNAI1) transfection for 48 hours induces the repression of E-cadherin (CDH1) protein expression (Lin et al., 2019).
SNAI1 mRNA in polysome is up-regulated in EMT-undergoing HeLa cells treated with 10 ng/ml of TGF-beta for 3 days compared with control cells (Lin et al., 2019).

Feedback loops:
The inhibited expression of phosphorylated GSK3beta, beta-catenin, and Twist by sortilin inhibition is reversed by GSK3beta inhibition. Furthermore, twist overexpression by lentivirus increased the inhibited expression of N-cadherin, MMP9, and vimentin and reverses the inhibitory effect of AF38469 on sortilin, which suggests that sortilin induces glioblastoma invasion mainly via GSK3beta/beta-catenin/Twist induced mesenchymal transition (Yang et al., 2019).
The inhibition of Hedgehog signaling pathway with cyclopamine reduces beta-catenin-TCF transcriptional activity, decreases the Twist expression, induces E-cadherin expression, and inhibits EMT (Qualtrough et al., 2015).

Taxonomic applicability:
- The inhibition of c-MET decreases the expression of beta-catenin and Snail in human diffuse-type gastric cancer (Homo sapiens) (Sohn et al., 2019).
- The treatment with garcinol decreases the expression of beta-catenin and ZEB1/ZEB2 in human breast cancer cells (Homo sapiens) (Ahmad et al., 2012).
- Zeb1 activation leads to EMT via Prex1 activation in NCH421k, NCH441, and NCH644 human glioblastoma model cells (Homo sapiens) (Rosmaninho et al., 2018).
- Zeb1 siRNA induced the suppression of EMT in SGC-7901 human gastric cancer cell line (Homo sapiens) (Xue et al., 2019). Snail induces EMT in SAS and HSC-4 human head and neck squamous cancer cells (Homo sapiens) (Ota et al., 2016).
- Snail induces EMT in B16-F10 murine melanoma cells (Mus musculus) (Kudo-Saito, Shirako, Takeuchi, & Kawakami, 2009; Wang, Shi, Chai, Ying, & Zhou, 2013).
- Twist1 is related to EMT in MCF-7 and MDA-MB-231 human breast cancer cell lines (Homo sapiens) (Menendez-Menendez et al., 2019).
- Twist induces EMT in Huh7 human hepatocellular carcinoma cell lines (Homo sapiens) (Hu et al., 2019).

References:
Ahmad, A., Sarkar, S. H., Bitar, B., Ali, S., Aboukameel, A., Sethi, S., . . . Sarkar, F. H. (2012). Garcinol regulates EMT and Wnt signaling pathways in vitro and in vivo, leading to anticancer activity against breast cancer cells. Mol Cancer Ther, 11(10), 2193-2201. doi:10.1158/1535-7163.MCT-12-0232-T
Batlle, E., Sancho, E., Francí, C., Domínguez, D., Monfar, M., Baulida, J., & García de Herreros, A. (2000). The transcription factor Snail is a repressor of E-cadherin gene expression in epithelial tumour cells. Nature Cell Biology, 2(2), 84-89. doi:10.1038/35000034
Clevers, H., & Nusse, R. (2012). Wnt/beta-catenin signaling and disease. Cell, 149(6), 1192-1205. doi:10.1016/j.cell.2012.05.012
Diaz, V. M., Vinas-Castells, R., & Garcia de Herreros, A. (2014). Regulation of the protein stability of EMT transcription factors. Cell Adh Migr, 8(4), 418-428. doi:10.4161/19336918.2014.969998
Hu, B., Cheng, J. W., Hu, J. W., Li, H., Ma, X. L., Tang, W. G., . . . Yang, X. R. (2019). KPNA3 Confers Sorafenib Resistance to Advanced Hepatocellular Carcinoma via TWIST Regulated Epithelial-Mesenchymal Transition. Journal of Cancer, 10(17), 3914-3925. doi:10.7150/jca.31448
Kudo-Saito, C., Shirako, H., Takeuchi, T., & Kawakami, Y. (2009). Cancer Metastasis Is Accelerated through Immunosuppression during Snail-Induced EMT of Cancer Cells. Cancer Cell, 15(3), 195-206. doi:10.1016/j.ccr.2009.01.023
Li, C., & Balazsi, G. (2018). A landscape view on the interplay between EMT and cancer metastasis. NPJ Syst Biol Appl, 4, 34. doi:10.1038/s41540-018-0068-x
Lin, X., Chai, G., Wu, Y., Li, J., Chen, F., Liu, J., . . . Wang, H. (2019). RNA m(6)A methylation regulates the epithelial mesenchymal transition of cancer cells and translation of Snail. Nat Commun, 10(1), 2065. doi:10.1038/s41467-019-09865-9
Menendez-Menendez, J., Hermida-Prado, F., Granda-Diaz, R., Gonzalez, A., Garcia-Pedrero, J. M., Del-Rio-Ibisate, N., . . . Martinez-Campa, C. (2019). Deciphering the Molecular Basis of Melatonin Protective Effects on Breast Cells Treated with Doxorubicin: TWIST1 a Transcription Factor Involved in EMT and Metastasis, a Novel Target of Melatonin. Cancers (Basel), 11(7). doi:10.3390/cancers11071011
Ota, I., Masui, T., Kurihara, M., Yook, J. I., Mikami, S., Kimura, T., . . . Kitahara, T. (2016). Snail-induced EMT promotes cancer stem cell-like properties in head and neck cancer cells. Oncol Rep, 35(1), 261-266. doi:10.3892/or.2015.4348
Pearlman, R. L., Montes de Oca, M. K., Pal, H. C., & Afaq, F. (2017). Potential therapeutic targets of epithelial-mesenchymal transition in melanoma. Cancer Lett, 391, 125-140. doi:10.1016/j.canlet.2017.01.029
Peinado, H., Olmeda, D., & Cano, A. (2007). Snail, Zeb and bHLH factors in tumour progression: an alliance against the epithelial phenotype? Nat Rev Cancer, 7(6), 415-428. doi:10.1038/nrc2131
Qualtrough, D., Rees, P., Speight, B., Williams, A. C., & Paraskeva, C. (2015). The Hedgehog Inhibitor Cyclopamine Reduces beta-Catenin-Tcf Transcriptional Activity, Induces E-Cadherin Expression, and Reduces Invasion in Colorectal Cancer Cells. Cancers (Basel), 7(3), 1885-1899. doi:10.3390/cancers7030867
Rosmaninho, P., Mükusch, S., Piscopo, V., Teixeira, V., Raposo, A. A., Warta, R., . . . Castro, D. S. (2018). Zeb1 potentiates genome-wide gene transcription with Lef1 to promote glioblastoma cell invasion. The EMBO Journal, 37(15), e97115. doi:10.15252/embj.201797115
Sanchez-Tillo E, de Barrios O, Siles L, Cuatrecasas M, Castells A, Postigo A. beta-catenin/TCF4 complex induces the epithelial-to-mesenchymal transition (EMT)-activator ZEB1 to regulate tumor invasiveness. Proc Natl Acad Sci U S A, 2011;108(48):19204-9.
Sohn, S. H., Kim, B., Sul, H. J., Kim, Y. J., Kim, H. S., Kim, H., . . . Zang, D. Y. (2019). INC280 inhibits Wnt/beta-catenin and EMT signaling pathways and its induce apoptosis in diffuse gastric cancer positive for c-MET amplification. BMC Res Notes, 12(1), 125. doi:10.1186/s13104-019-4163-x
Tang Q, Chen J, Di Z, Yuan W, Zhou Z, Liu Z, Han S, Liu Y, Ying G, Shu X, Di M. TM4SF1 promotes EMT and cancer stemness via the Wnt/β-catenin/SOX2 pathway in colorectal cancer. J Exp Clin Cancer Res. 2020 Nov 5;39(1):232. doi: 10.1186/s13046-020-01690-z. PMID: 33153498; PMCID: PMC7643364.
Wang, Y., Shi, J., Chai, K., Ying, X., & Zhou, B. P. (2013). The Role of Snail in EMT and Tumorigenesis. Current cancer drug targets, 13(9), 963-972. doi: 10.2174/15680096113136660102
Wawruszak, A., Kalafut, J., Okon, E., Czapinski, J., Halasa, M., Przybyszewska, A., . . . Stepulak, A. (2019). Histone Deacetylase Inhibitors and Phenotypical Transformation of Cancer Cells. Cancers (Basel), 11(2). doi:10.3390/cancers11020148
Xue, Y., Zhang, L., Zhu, Y., Ke, X., Wang, Q., & Min, H. (2019). Regulation of Proliferation and Epithelial-to-Mesenchymal Transition (EMT) of Gastric Cancer by ZEB1 via Modulating Wnt5a and Related Mechanisms. Medical science monitor : international medical journal of experimental and clinical research, 25, 1663-1670. doi:10.12659/MSM.912338
Yang, W., Wu, P. F., Ma, J. X., Liao, M. J., Wang, X. H., Xu, L. S., . . . Yi, L. (2019). Sortilin promotes glioblastoma invasion and mesenchymal transition through GSK-3beta/beta-catenin/twist pathway. Cell Death Dis, 10(3), 208. doi:10.1038/s41419-019-1449-9